# ASH2L
Type: protein
Organism: Homo sapiens
Identifier: Q9UBL3
Protein name: Set1/Ash2 histone methyltransferase complex subunit ASH2

Targets:
1. ASH2L up-regulates GATA3 by binding. PMID 25258321
2. ASH2L up-regulates the activity of TBX1 by binding. PMID 20463296
3. ASH2L is a component of HMT (complex). PMID 17500065
4. ASH2L is a component of Set1-Ash2 HMT complex (complex). PMID 12670868